UDP-alpha-D-glucuronate biosynthesis in Bos taurus (Bovine)

Class: Nucleotide-sugar biosynthesis

Sub-pathway: UDP-alpha-D-glucuronate from UDP-alpha-D-glucose
Step 1 of 1: UDP-glucose 6-dehydrogenase, gene UGDH, UniProt P12378, EC 1.1.1.22
  UDP-alpha-D-glucose + 2 NAD(+) + H2O = UDP-alpha-D-glucuronate + 2 NADH + 3 H(+) [RHEA:23596]
  Regulation: UDP-alpha-D-xylose (UDX) acts as a feedback inhibitor. It binds at the same site as the substrate, but functions as allosteric inhibitor by triggering a conformation change that disrupts the active hexameric ring structure and gives rise to an inactive, horseshoe-shaped hexamer.
  Evidence for the pathway: by similarity
